Pathway figure: Pleotropic effects of estrogen-deficiency on vascular dysfunction
Paper: Vascular Function in Women with Heart Failure with Preserved Ejection Fraction: A Mismatch Beyond Diastole. Nicholas A. Carlini, et al. J Appl Physiol (1985). 2025 Sep 01;139(3). PMC12419534, F2

Caption: Estrogen modulates endothelium-dependent dilation specifically through the interaction of 17-β-estradiol (E2) binding to ERα, ERβ, and GPER-1 to activate the tyrosine kinase Src, ERK1/2, and via the PI3K-Akt signaling pathway leading to eNOS phosphorylation and subsequent release of NO. E2 also regulates endothelial function through the prostacyclin (PGI2) and EDH-related signaling pathways. Binding of E2 to ERα stimulates PGI2 production and cyclooxygenase signaling whereas EDH is a process that compensates for NO loss under pathological conditions but is less prevalent in postmenopausal women. Decreases in E2 also lead to increases in reactive oxygen species production, decreased antioxidant defense mechanisms and decreases in NO bioavailability, ultimately leading to oxidative stress, inflammation, and vascular dysfunction marked by endothelial dysfunction and large elastic artery stiffening. AKT, protein kinase B; eNOS, endothelial nitric oxide synthase; EDH, endothelium-derived hyperpolarization; ERα, estrogen receptor 1 alpha; ERβ, estrogen receptor 1 beta; ERK, extracellular signal-regulated kinase; GPER-1, G-protein-coupled estrogen receptor 1; MnSOD, manganese superoxide dismutase; NO, nitric oxide; O2−, superoxide; PI3K, phosphoinositide 3-kinase; PGI2, prostacyclin. Created in BioRender
